Pathway figure: Neur and NEURL proteins in ligand-dependent activation of the Notch pathway
Paper: Neuralized-like proteins differentially activate Notch ligands. Alina Airich, et al. EMBO Rep. 2025 Dec;26(23). PMC12678834, F1
Candidate Drosophila melanogaster genes, from OCR of the figure and alias matching: E3, mib1, neur, dsl, ko, ke, vd, na, La, mal, Delta, mn
Candidate Homo sapiens genes, from OCR of the figure and alias matching: MIB1, NEURL1, NEURL1B, MAL, DLL4, JAG1, JAG2
Candidate Mus musculus genes, from OCR of the figure and alias matching: Mib1, Neurl1b, Mal, Dll1, mn, Dll4, Jag1, Jag2

Caption: (A) E3-ligases Mib1 and Neur mediate ubiquitylation of the ICDs of DSL ligands in the sender cell, which in turn leads to activation of Notch receptors in the receiver cell. (B) The structure of Neur, NEURL1, NEURL1B, and MIB1. The Neur family members have two NHR-domains, followed by a RING domain. MIB1 consists of the MZM and REP domains, followed by ANK repeats and three RING domains. (C) The distinct KO-phenotypes of MIB1 and Neur in Drosophila and mouse. (D) The position of the NxxN consensus sequence in the ICDs of the mammalian ligands. The NxxN motif is found in Dl, DLL1, and JAG1. DLL4 and JAG2 appear to have a cryptic sequence where one N is replaced by D or E, respectively. The sequences are conserved among mammalian orthologs (see Fig. EV1)
